Diabetic Retinopathy and NADPH Oxidase-2: A Sweet Slippery Road
Diabetic Retinopathy and NADPH Oxidase-2: A Sweet Slippery Road. Renu A. Kowluru. Antioxidants (Basel). 2021 May;10(5):783. PMC8156589, F1

Hyperglycemia activates the key components of the Nox2 holoenzyme, and also increases Rac1 transcription by modifying its DNA methylation and histone methylation. Activated Nox2 increases ROS production, and sustained increase in ROS damages the mitochondria. Capillary cell apoptosis is accelerated, which ultimately leads to the development of diabetic retinopathy. Hyperglycemia also induces many metabolic abnormalities that can generate ROS, and themselves are also influenced by ROS. POP = polyol pathway, PKC = protein kinase C and AGEs = advanced glycation end products.

Text mining of the figure suggests these Homo sapiens genes: TET2, DNMT1, RAC1
